SFXN4 (sideroflexin 4)
Signalling relations curated in SPIKE. Organism: Homo sapiens.

- Upstream: MYC activates (+) SFXN4 by transcription regulation. MYC putative target genes [Zeller 2006, PMID 17093053]
- Interacts with: TSC22D1 (Y2H) [PMID 17145710, 17353931]